# 2,3-dihydroxybenzoate:L-serine ligase
KEGG reaction R07644

[Equation]
6 ATP + 3 2,3-Dihydroxybenzoate + 3 L-Serine <=> Enterochelin + 6 AMP + 6 Diphosphate

[Compounds]
- ATP (C00002, C10H16N5O13P3)
- Diphosphate (C00013, H4P2O7)
- AMP (C00020, C10H14N5O7P)
- L-Serine (C00065, C3H7NO3)
- 2,3-Dihydroxybenzoate (C00196, C7H6O4)
- Enterochelin (C05821, C30H27N3O15)

[Substrate-product pairs]
- 2,3-Dihydroxybenzoate / Enterochelin (RC00162)
- L-Serine / Enterochelin (RC03046)

[Pathways]
- Biosynthesis of siderophore group nonribosomal peptides (map01053)
- Biosynthesis of secondary metabolites (map01110)

[Enzymes]
- enterobactin synthase (EC 6.3.2.14)

[Orthologs]
- bifunctional isochorismate lyase / aryl carrier protein (entB, dhbB, K01252): E. coli entB
- enterobactin synthetase component D / holo-[acyl-carrier protein] synthase (entD, pptT, K02362): E. coli entD
- 2,3-dihydroxybenzoate---[aryl-carrier protein] ligase (entE, dhbE, K02363): E. coli entE
- L-serine---[L-seryl-carrier protein] ligase (entF, K02364): E. coli entF

[Comment]
- multi-step reaction

[Cross-references]
- RHEA: 30574
